YNCK0003W (SGD:S000006671)
Organism: Saccharomyces cerevisiae S288C
Type: Gene Ontology causal activity model

Annotated activities:
- YNCK0003W acts in translational elongation [curator inference: PMID 9023104]
- YNCK0003W has triplet codon-amino acid adaptor activity [match to sequence model: PMID 9023104]
Other statements:
- YNCK0003W (located in cytosol) [curator inference: PMID 9023104]